NXF2: pathway-derived functional interactions
Reactome functional interaction network. Organism: Homo sapiens.

NXF2 is acted on by [activation, same complex, shared input] AAAS, NDC1, NUP107, NUP133, NUP153, NUP155, NUP160, NUP188, NUP205, NUP210, NUP214, NUP35, NUP37, NUP42, NUP43, NUP50, NUP54, NUP58, NUP62, NUP85, NUP88, NUP93, NUP98, POM121, POM121C, RAE1, RANBP2, SEC13, SEH1L, TPR.
NXF2 is acted on by [activation] GLE1.
NXF2 is acted on by [catalysis, same complex, shared input] ALYREF, CASC3, CDC40, CHTOP, DHX38, EIF4A3, MAGOH, MAGOHB, NCBP1, NCBP2, POLDIP3, RBM8A, RNPS1, SARNP, SLU7, SRRM1, SRSF1, SRSF11, SRSF2, SRSF3, SRSF4, SRSF5, SRSF6, SRSF7, SRSF9, THOC1, THOC2, THOC3, THOC5, THOC6, THOC7, U2AF1, U2AF1L4, U2AF2, UPF3B, ZC3H11A.
NXF2 is acted on by [catalysis, shared input] DDX39A, DDX39B.
NXF2 is functionally linked, without direction, to [same complex] NXT1.